The Na+ Ionopohore, ETH2120 (ETH2120) Family (TC 2.B.147)
=========================================================

Transporter Classification Database family. Class 2: Electrochemical Potential-driven Transporters; subclass 2.B: Nonribosomally synthesized porters.

2.B.124. The Na+ Ionopohore, ETH2120 (ETH2120) Family Imkamp and Müller 2002 prepared cell suspensions of Acetobacterium woodii from cultures grown on fructose plus caffeate. These cultures catalyzed caffeate reduction with electrons derived from molecular hydrogen. Hydrogen-dependent caffeate reduction was strictly Na+-dependent with a K(m) for Na+ of 0.38 mM; Li+ could substitute for Na+. The sodium ionophore ETH2120, but not protonophores, stimulated hydrogen-dependent caffeate reduction by 280%, indicating that caffeate reduction is coupled to the buildup of a membrane potential generated by Na+ extrusion. Caffeate reduction was coupled to the synthesis of ATP, and ATP synthesis coupled to hydrogen-dependent caffeate reduction was strictly Na+ dependent and abolished by ETH2120, but not by protonophores, indicating the involvement of a transmembrane Na+ gradient in ATP synthesis. The ATPase inhibitor N,N'-dicyclohexylcarbodiimide (DCCD) abolished ATP synthesis, and at the same time, hydrogen-dependent caffeate reduction was inhibited. This inhibition could be relieved by ETH2120. These experiments are compatible with a chemiosmotic mechanism of ATP synthesis with Na+ as the coupling ion during hydrogen-dependent caffeate reduction by A. woodii (Imkamp and Müller 2002).